Transport systems of one family in the Transporter Classification Database (Putative transport proteins).

Uncharacterized protein of 209 aas and 5 TMSs
Example: UP of Candidatus Buchananbacteria bacterium
Protein: OGY45638 - OGY45638.1 hypothetical protein A2744_03045 - Candidatus Buchananbacteria bacterium RIFCSPHIGHO2_01_FULL_44_11 - 5 TMS

Uncharacterized protein of 180 aas and 5 TMSs.
Example: UP of Candidatus Uhrbacteria bacterium
Protein: OGL87765 - OGL87765.1 hypothetical protein A3I42_02480 - Candidatus Uhrbacteria bacterium RIFCSPLOWO2_02_FULL_49_11 - 5 TMS

Uncharacterized protein of 188 aas and 5 TMSs.
Example: UP of Candidatus Peribacter riflensis
Protein: ALM09968.1 - hypothetical protein PeribacterA2_0593 - Candidatus Peribacter riflensis - 5 TMS

Uncharacterized protein of 170 aas and 5 TMSs.
Example: UP of Candidatus Torokbacteria
Protein: PIU01526.1 - hypothetical protein COT68_02750 - bacterium (Candidatus Torokbacteria) CG09_land_8_20_14_0_10_42_11 - 5 TMS

Uncharacterized protein of 191 aas and 5 TMSs.
Example: UP of Candidatus Harrisonbacteria bacterium
Protein: OGY66791.1 - hypothetical protein A3I24_03530 - Candidatus Harrisonbacteria bacterium RIFCSPLOWO2_02_FULL_41_13b - 5 TMS

Uncharacterized protein of 190 aas and 6 TMSs.
Example: UP of Candidatus Sungbacteria bacterium
Protein: OHA04251.1 - hypothetical protein A3J58_01420 - Candidatus Sungbacteria bacterium RIFCSPHIGHO2_02_FULL_52_23 - 6 TMS

This is The Uncharacterized Protein from Uncultivated Bacteria-10 (UPUB10) Family (TC 9.B.272).